Keratin-5 - Keratin-14 dimer complex
Organism: Mus musculus
Complex Portal accession: CPX-5867
Also called: K5/K14 complex
Assembly: Heterodimer

Part of the intermediate filaments of the cytoskeleton. Mostly found in skin.

Properties: Acidic (type I) and basic (type II) keratin proteins bind each other to form acidic-basic heterodimers that have a tri-domain structure: a head, a central rod, and a tail domain. Heterodimers associate to make keratin filaments (heteropolymers). The interface of the Krt5-Krt14 coiled-coil heterodimer has asymmetric salt bridges, hydrogen bonds and hydrophobic contacts, and its surface exhibits a notable charge polarization.

Gene Ontology: keratin filament (GO:0045095)

Components:
1. Krt14 (Keratin, type I cytoskeletal 14, UniProt Q61781), 1 copy
2. Krt5 (Keratin, type II cytoskeletal 5, UniProt Q922U2), 1 copy

Evidence: biological system reconstruction evidence based on orthology evidence used in manual assertion (ECO:0005544)
References: PMID 22705788, PMID 26181054